Pathway: AMP biosynthesis via de novo pathway
Organism: Methanococcus maripaludis (strain C7 / ATCC BAA-1331)

Class: Purine metabolism

Sub-pathway: AMP from IMP
Step 1 of 2: Adenylosuccinate synthetase, gene purA (MmarC7_0677), UniProt A6VH18, EC 6.3.4.4
  IMP + L-aspartate + GTP = N(6)-(1,2-dicarboxyethyl)-AMP + GDP + phosphate + 2 H(+) [RHEA:15753]
  Cofactors: Mg(2+)
  Location: Cytoplasm
  Evidence for the pathway: by sequence model
